# Adult thymus
Organism: Homo sapiens
Source: UniProt tissue, tissue

Members (9):
- BIVM, CHST15, ENTPD2, HELLS, KIF4A, KNL1, S1PR4, SLC46A2, TMPO